acetaldehyde dehydrogenase 2 (Acetaldehyde dehydrogenase, nahO, UniProt C8CEC3)

Organism: not recorded
EC: 1.2.1.10

Function:
Catalyzes the conversion of acetaldehyde to acetyl-CoA, using NAD(+) and coenzyme A. Is the final enzyme in the meta-cleavage pathway for the degradation of aromatic compounds.

Reactions catalysed:
Acetaldehyde + Coenzyme A + NAD => Hydrogen Ion + NADH + Acetyl-CoA